EC 3.2.1.21: beta-glucosidase (BRENDA) (part 26 of 32)
Reaction: Hydrolysis of terminal, non-reducing beta-D-glucosyl residues with release of beta-D-glucose

Protein in Beauveria bassiana: studied in [Borgi 2016]
Substrates and products in Beauveria bassiana: 4-nitrophenyl beta-D-glucopyranoside + H2O -> 4-nitrophenol + beta-D-glucose [Borgi 2016]
Metals and ions in Beauveria bassiana: Ba2+ (10 mM, 111% of initial activity) [Borgi 2016]; K+ (2 M, 60% residual activity) [Borgi 2016]; Na+ (2 M, 60% residual activity) [Borgi 2016]
Inhibitors (-) in Beauveria bassiana: 2-mercaptoethanol (3 mM, 48% residual activity) [Borgi 2016]; Cu2+ (5 mM, 14% residual activity) [Borgi 2016]; EDTA (10 mM, 90% residual activity) [Borgi 2016]; Fe2+ (5 mM, 59% residual activity) [Borgi 2016]; Mg2+ (5 mM, 92% residual activity) [Borgi 2016]; Mn2+ (5 mM, 53% residual activity) [Borgi 2016]; not inhibitory: Co2+ [Borgi 2016]; Zn2+ (5 mM, 58% residual activity) [Borgi 2016]
Expression in Beauveria bassiana: down-regulated (glucose causes a repressor effect) [Borgi 2016]; up-regulated (expression in the presence of glucose, maltose, lactose, glycerol, starch, wheat bran and gruel. The highest level of beta-glucosidase activity is produced with wheat bran at the concentration of 3%) [Borgi 2016]
Localisation in Beauveria bassiana: extracellular [Borgi 2016]
Molecular weight in Beauveria bassiana: 400000-600000 Da (PAGE) [Borgi 2016]
pH optimum in Beauveria bassiana: 5 [Borgi 2016]
Temperature optimum in Beauveria bassiana: 55 °C [Borgi 2016]
pH stability in Beauveria bassiana: 3-11 (24 h, completely stable) [Borgi 2016]
Thermal stability in Beauveria bassiana: 40 °C (24 h, 50% residual activity) [Borgi 2016]; 50 °C (1 h, 50% residual activity) [Borgi 2016]

Protein in Bacillus sp. ZJ1308: studied in [Xu 2016]
Substrates and products in Bacillus sp. ZJ1308: 4-nitrophenyl beta-D-galactopyranoside + H2O -> 4-nitrophenol + beta-D-galactose [Xu 2016]; 4-nitrophenyl beta-D-glucopyranoside + H2O -> 4-nitrophenol + beta-D-glucose [Xu 2016]; salicin + H2O -> saligenin + beta-D-glucose [Xu 2016]
Inhibitors (-) in Bacillus sp. ZJ1308: Ba2+ (5 mM, 19% residual activity) [Xu 2016]; Ca2+ (5 mM, 68% residual activity) [Xu 2016]; Co2+ (5 mM, 58% residual activity) [Xu 2016]; Cu2+ (5 mM, 48% residual activity) [Xu 2016]; K+ (5 mM, 62% residual activity) [Xu 2016]; Mg2+ (5 mM, 72% residual activity) [Xu 2016]; Mn2+ (5 mM, 83% residual activity) [Xu 2016]; Ni2+ (5 mM, 21% residual activity) [Xu 2016]; Zn2+ (5 mM, 63% residual activity) [Xu 2016]
kcat/KM in Bacillus sp. ZJ1308: 700 mM-1 s-1 for 4-nitrophenyl beta-D-glucopyranoside (pH 7.0, 50°C) [Xu 2016]
Specific activity in Bacillus sp. ZJ1308: 110.5 µmol/min/mg (pH 7.0, 50°C) [Xu 2016]
Molecular weight in Bacillus sp. ZJ1308: 27000 Da (gel filtration) [Xu 2016]
pH optimum in Bacillus sp. ZJ1308: 7 [Xu 2016]
Temperature optimum in Bacillus sp. ZJ1308: 60 °C [Xu 2016]
pH stability in Bacillus sp. ZJ1308: 6-8 [Xu 2016]
Thermal stability in Bacillus sp. ZJ1308: 80 °C (30 min, 56% residual activity) [Xu 2016]; 90 °C (30 min, 38% residual activity) [Xu 2016]
Application in Bacillus sp. ZJ1308: synthesis (optimized medium composition for beta-glucosidase expression is corn cob (51.8 g/l), beef extract (23.8 g/l), salicin (0.5 g/l), MnSO4·H2O (0.363 g/l), MgSO4·7H2O (0.4 g/l), and NaCl (5 g/l). Under the optimal conditions, the activity of beta-glucosidase is up to 4.71 U/ml) [Xu 2016]

Protein in Aspergillus terreus: studied in [Workman 1982, Sorensen 2013]
Natural substrates and products in Aspergillus terreus: 4-O-beta-D-glucopyranosyl-D-glucose + H2O -> beta-D-glucose + D-glucose (cellobiose) [Workman 1982]
Substrates and products in Aspergillus terreus: 4-nitrophenyl beta-D-glucopyranoside + H2O -> 4-nitrophenol + D-glucopyranose [Workman 1982, Sorensen 2013]; cellobiose + H2O -> 2 beta-D-glucose [Sorensen 2013]
Inhibitors (-) in Aspergillus terreus: beta-D-glucose (competitive inhibition, Ki: 3.5 mM) [Workman 1982]; D-glucose [Sorensen 2013]
Ki in Aspergillus terreus: 13.6 mM for D-glucose (pH and temperature not specified in the publication) [Sorensen 2013]
KM in Aspergillus terreus: 0.4 mM for 4-nitrophenyl-beta-D-glucopyranoside [Workman 1982]; 0.78 mM for cellobiose [Workman 1982]; 2.5 mM for 4-nitrophenyl beta-D-glucopyranoside (pH and temperature not specified in the publication) [Sorensen 2013]; 3.7 mM for cellobiose (pH and temperature not specified in the publication) [Sorensen 2013]
Specific activity in Aspergillus terreus: 210 µmol/min/mg [Workman 1982]
Localisation in Aspergillus terreus: intracellular [Workman 1982]
Source tissue in Aspergillus terreus: cell culture [Workman 1982]
Post-translational modification in Aspergillus terreus: glycoprotein [Workman 1982]
Molecular weight in Aspergillus terreus: 275000 Da (disc gel electrophoresis) [Workman 1982]
pH optimum in Aspergillus terreus: 4.8 [Workman 1982]; 5 [Sorensen 2013]
Temperature optimum in Aspergillus terreus: 50 °C [Workman 1982]; 60 °C [Sorensen 2013]
Purification in Aspergillus terreus: to homogeneity, chromatography techniques [Workman 1982]

Protein in Phytophthora infestans: BGX1 (Q9AT27) (phytopathogenic oomycete) [Brunner 2002]
Substrates and products in Phytophthora infestans: 4-methylumbelliferyl-2-acetamido-2-deoxy-beta-D-glucopyranoside + H2O -> 4-methylumbelliferone + 2-acetamido-2-deoxy-beta-D-glucopyranose (0.09% of activity with 4-methylumbelliferyl-beta-D-glucopyranoside) [Brunner 2002]; 4-methylumbelliferyl-alpha-D-glucopyranoside + H2O -> 4-methylumbelliferone + alpha-D-glucose (0.1% of activity with 4-methylumbelliferyl-beta-D-glucopyranoside) [Brunner 2002]; 4-methylumbelliferyl-beta-D-galactopyranoside + H2O -> 4-methylumbelliferone + beta-D-galactose (0.5% of activity with 4-methylumbelliferyl-beta-D-glucopyranoside) [Brunner 2002]; 4-methylumbelliferyl-beta-D-glucopyranoside + H2O -> 4-methylumbelliferone + beta-D-glucose [Brunner 2002]; 4-methylumbelliferyl-beta-D-lactopyranoside + H2O -> 4-methylumbelliferone + beta-D-galactose + D-glucose (0.06% of activity with 4-methylumbelliferyl-beta-D-glucopyranoside) [Brunner 2002]; 4-methylumbelliferyl-beta-D-mannopyranoside + H2O -> 4-methylumbelliferone + beta-D-mannose (0.075% of activity with 4-methylumbelliferyl-beta-D-glucopyranoside) [Brunner 2002]; 4-methylumbelliferyl-beta-D-xylopyranoside + H2O -> 4-methylumbelliferone + beta-D-xylose (7% of activity with 4-methylumbelliferyl-beta-D-glucopyranoside) [Brunner 2002]
KM in Phytophthora infestans: 0.76 mM for 4-methylumbelliferyl-beta-D-glucopyranoside (37°C, pH 5.5) [Brunner 2002]
Specific activity in Phytophthora infestans: 0.17 µmol/min/mg [Brunner 2002]
Post-translational modification in Phytophthora infestans: glycoprotein [Brunner 2002]
Subunits in Phytophthora infestans: dimer (2 * 60680, deduced from nucleotide sequence) [Brunner 2002]; dimer (2 * 85000, SDS-PAGE, difference to deduced molecular weight is due to glycosylation) [Brunner 2002]
Molecular weight in Phytophthora infestans: 60680 Da (2 * 60680, deduced from nucleotide sequence) [Brunner 2002]; 85000 Da (2 * 85000, SDS-PAGE, difference to deduced molecular weight is due to glycosylation) [Brunner 2002]; 154000 Da (gel filtration) [Brunner 2002]
pH optimum in Phytophthora infestans: 4-6 [Brunner 2002]
Temperature optimum in Phytophthora infestans: 50 °C [Brunner 2002]
pI in Phytophthora infestans: 3.5 (isoelectric focusing) [Brunner 2002]; 4.2 (deduced from nucleotide sequence) [Brunner 2002]
Names used in Phytophthora infestans: BGX1 [Brunner 2002]

Protein in Gelatoporia subvermispora: studied in [Magalhaes 2006]
Natural substrates and products in Gelatoporia subvermispora: cellobiose + H2O -> 2 beta-D-glucose [Magalhaes 2006]
Substrates and products in Gelatoporia subvermispora: 4-nitrophenyl beta-D-glucopyranoside + H2O -> 4-nitrophenol + beta-D-glucose [Magalhaes 2006]
Metals and ions in Gelatoporia subvermispora: Fe3+ (activates) [Magalhaes 2006]; Mn2+ (activates) [Magalhaes 2006]
Inhibitors (-) in Gelatoporia subvermispora: (NH4)2SO4 [Magalhaes 2006]; Cu2+ [Magalhaes 2006]; D-glucose [Magalhaes 2006]; EDTA (slight inhibition) [Magalhaes 2006]; KCl [Magalhaes 2006]; MgCl2 [Magalhaes 2006]; SDS [Magalhaes 2006]; Urea [Magalhaes 2006]; ZnSO4 [Magalhaes 2006]
KM in Gelatoporia subvermispora: 2.63 mM for 4-nitrophenyl-beta-D-glucopyranoside (large isozyme, pH 3.5, 60°C) [Magalhaes 2006]
Source tissue in Gelatoporia subvermispora: cultivation on cellulose or Pinus taeda wood, biopulping conditions, optimization and evaluation, overview [Magalhaes 2006]
Molecular weight in Gelatoporia subvermispora: 53000 Da (small isozyme, gel filtration) [Magalhaes 2006]; 110000 Da (large isozyme, gel filtration) [Magalhaes 2006]
pH optimum in Gelatoporia subvermispora: 3.5 (large isozyme) [Magalhaes 2006]
Temperature optimum in Gelatoporia subvermispora: 60 °C (large isozyme) [Magalhaes 2006]
Purification in Gelatoporia subvermispora: native large isozyme 3.7fold by successive gel filtration [Magalhaes 2006]

Protein in Dalbergia cochinchinensis: studied in [Toonkool 2006]
Substrates and products in Dalbergia cochinchinensis: 4-methylumbelliferyl-beta-D-glucopyranoside + H2O -> 4-methylumbelliferol + beta-D-glucose [Toonkool 2006]; 4-nitrophenyl beta-D-fucoside + H2O -> 4-nitrophenol + beta-D-fucose [Toonkool 2006]; 4-nitrophenyl beta-D-glucopyranoside + H2O -> 4-nitrophenol + beta-D-glucose [Toonkool 2006]; dalcochinin-8'-O-beta-D-glucoside + H2O -> dalcochinin + beta-D-glucose [Toonkool 2006]
KM in Dalbergia cochinchinensis: 0.54 mM for 4-nitrophenyl-beta-D-fucoside (pH 5.0, 30°C, native enzyme) [Toonkool 2006]; 0.57 mM for 4-nitrophenyl-beta-D-fucoside (pH 5.0, 30°C, recombinant enzyme) [Toonkool 2006]; 1.48 mM for dalcochinin-8'-O-beta-D-glucoside (pH 5.0, 30°C, recombinant enzyme) [Toonkool 2006]; 1.68 mM for dalcochinin-8'-O-beta-D-glucoside (pH 5.0, 30°C, native enzyme) [Toonkool 2006]; 5.37 mM for 4-nitrophenyl-beta-D-glucopyranoside (pH 5.0, 30°C, native enzyme) [Toonkool 2006]; 5.78 mM for 4-nitrophenyl-beta-D-glucopyranoside (pH 5.0, 30°C, recombinant enzyme) [Toonkool 2006]
Specific activity in Dalbergia cochinchinensis: 13.8 µmol/min/mg (purified recombinant, substrate 4-nitrophenyl-beta-D-glucopyranoside) [Toonkool 2006]
Post-translational modification in Dalbergia cochinchinensis: recombinant dalcochinase is apparently composed of differently post-translationally modified forms with similar properties compared to the native enzyme [Toonkool 2006]
Subunits in Dalbergia cochinchinensis: x * 63000-64000, native enzyme, SDS-PAGE, x * 66000-69000, recombinant dalcochinase with N-terminal truncation and polyhistidine tag, SDS-PAGE [Toonkool 2006]
pH optimum in Dalbergia cochinchinensis: 5-6 [Toonkool 2006]
Temperature optimum in Dalbergia cochinchinensis: 50-60 °C [Toonkool 2006]
Temperature range in Dalbergia cochinchinensis: 20-70 °C [Toonkool 2006]
Thermal stability in Dalbergia cochinchinensis: 60 °C (purified recombinant and native enzymes, stable up to for 50 min) [Toonkool 2006]
Cloning in Dalbergia cochinchinensis: enzyme with an N-terminal truncation following the propeptide and eight histidine residues enabling its purification by immobilized metal-ion affnity chromatography, functional, methanol-inducible enzyme expression in Pichia pastoris strain GS115 and Saccharomyces cerevisiae strains DY150 and DBY746, addition of 0.5% casamino acids to the culture medium stabilizes the pH of the culture and increaseds the protein yield by 3-5folds, insertion of a polyhistidine-tag either after the N-terminal alpha-factor signal sequence or at the C-terminus fails to assist in purification by immobilized metal-ion affnity chromatography due to post-translational processing at both termini, expression in Escherichia coli strain BL21(DE3) as insoluble and inactive protein, which can be made soluble by co-expression with bacterial chaperonin GroESL [Toonkool 2006]
Purification in Dalbergia cochinchinensis: recombinant enzyme 23.3fold from yeast by immobilized metal-ion affnity chromatography, following hydrophobic interaction chromatography, insertion of a polyhistidine-tag either after the N-terminal alpha-factor signal sequence or at the C-terminus fails to assist in purification by immobilized metal-ion affnity chromatography due to post-translational processing at both termini [Toonkool 2006]
Names used in Dalbergia cochinchinensis: dalcochinase [Toonkool 2006]

Protein in uncultured rumen bacterium: bgx1 (D3VYD8) (RuBGX1, beta-glucosidase/xylosidase activity, EC 3.2.1.37 and 3.2.1.21, as D272 is the catalytic nucleophile, and E167 and E481 are the catalytic acids; isolated from rumen from a yak rumen metagenomic library, chinese yak, Bos grunniens) [Zhou 2012]
Natural substrates and products in uncultured rumen bacterium: 4-methylumbelliferyl beta-D-cellobioside + 2 H2O -> 4-methylumbelliferol + 2 D-glucose (native beta-glucosidase substrate, 14.9% relative activity compared to 4-nitrophenyl-beta-D-glucopyranoside as substrate) [Zhou 2012]; cellobiose + H2O -> 2 D-glucose (native beta-glucosidase substrate, 26.4% relative activity compared to 4-nitrophenyl-beta-D-glucopyranoside as substrate) [Zhou 2012]
Substrates and products in uncultured rumen bacterium: 4-methylumbelliferyl beta-D-cellobioside + 2 H2O -> 4-methylumbelliferol + 2 D-glucose (native beta-glucosidase substrate, 14.9% relative activity compared to 4-nitrophenyl beta-D-glucopyranoside as substrate) [Zhou 2012]; 4-nitrophenyl beta-D-galactopyranoside + H2O -> 4-nitrophenol + D-galactose (8.3% relative activity compared to 4-nitrophenyl-beta-D-glucopyranoside as substrate) [Zhou 2012]; 4-nitrophenyl beta-D-glucopyranoside + H2O -> 4-nitrophenol + D-glucose (100% relative activity) [Zhou 2012]; no activity using 4-nitrophenyl-alpha-D-glucopyranoside, 4-nitrophenyl alpha-D-galactopyranoside, or sucrose as substrates [Zhou 2012]
KM in uncultured rumen bacterium: 0.164 mM for 4-nitrophenyl beta-D-glucopyranoside (pH 6.0, 50°C, compared to KM-value: 0.03 mM for 4-nitrophenyl-beta-D-xylopyranoside of the beta-xylosidase activity, suggesting that RuBGX1 prefers 4-nitrophenyl-beta-D-xylopyranoside substrate) [Zhou 2012]
Source tissue in uncultured rumen bacterium: isolated from rumen from a yak rumen metagenomic library, chinese yak, Bos grunniens [Zhou 2012]
Molecular weight in uncultured rumen bacterium: 80000 Da (purified RuBGX1-6His) [Zhou 2012]
pH optimum in uncultured rumen bacterium: 6 (4-nitrophenyl-beta-D-glucopyranoside as substrate) [Zhou 2012]
pH range in uncultured rumen bacterium: 4-8 (activity dropped to 22% at pH 8.0 and to near zero at pH 4.0) [Zhou 2012]
Temperature optimum in uncultured rumen bacterium: 50 °C (a narrow optimum around 50°C) [Zhou 2012]
Temperature range in uncultured rumen bacterium: 43-52 °C (60% activity at 43°C, and 65% at 52°C, using p-nitrophenyl-beta-D-glucopyranoside as substrate) [Zhou 2012]
Thermal stability in uncultured rumen bacterium: 50 °C (loses 38% activity after 10 min) [Zhou 2012]; 55 °C (loses 90% after 3 min, indicating the RuBGX1 is a mesophilic enzyme) [Zhou 2012]; 60 °C (loses 90% after 3 min, indicating the RuBGX1 is a mesophilic enzyme) [Zhou 2012]
Application in uncultured rumen bacterium: biotechnology (the bifunctional beta-glucosidase/xylosidase can be used in simultaneous saccharification of cellulose and xylan into fermenantable glucose and xylose) [Zhou 2012]
Names used in uncultured rumen bacterium: beta-glucosidase (belongs to glycosyl hydrolase family 3, GH3) [Zhou 2012]; bifunctional beta-glucosidase/xylosidase [Zhou 2012]; RuBGX1 (gene name, beta-glucosidase/xylosidase activity, EC 3.2.1.37 and 3.2.1.21) [Zhou 2012]

Protein in Evernia prunastri: studied in [Yague 1988]
Natural substrates and products in Evernia prunastri: 4-O-beta-D-glucopyranosyl-D-glucose + H2O -> beta-D-glucose + D-glucose (cellobiose) [Yague 1988]
Substrates and products in Evernia prunastri: (2-hydroxymethylphenyl)-beta-D-glucopyranoside + H2O -> 2-hydroxymethylphenol + beta-D-glucose (salicin) [Yague 1988]; 4-nitrophenyl beta-D-glucopyranoside + H2O -> 4-nitrophenol + D-glucopyranose [Yague 1988]; cellobiose + H2O -> 2 beta-D-glucose [Yague 1988]
Inhibitors (-) in Evernia prunastri: beta-D-glucose (competitive inhibition, Ki: 1.26 mM) [Yague 1988]; Co2+ (notable inhibition at 10 mM) [Yague 1988]; Fe3+ (notable inhibition at 10 mM) [Yague 1988]
KM in Evernia prunastri: 0.24 mM for cellobiose [Yague 1988]; 0.64 mM for 4-nitrophenyl-beta-D-glucopyranoside [Yague 1988]; 1.25 mM for Salicin [Yague 1988]
Specific activity in Evernia prunastri: 21 µmol/min/mg [Yague 1988]
Localisation in Evernia prunastri: intracellular [Yague 1988]
Source tissue in Evernia prunastri: cell culture [Yague 1988]
Subunits in Evernia prunastri: multimer (composed of several 60-70 kDa-subunits, SDS-PAGE) [Yague 1988]
Molecular weight in Evernia prunastri: 311000 Da (gel filtration, native PAGE) [Yague 1988]
pH optimum in Evernia prunastri: 4 [Yague 1988]
Temperature optimum in Evernia prunastri: 60 °C [Yague 1988]
Stability in Evernia prunastri: resistant to thermal inactivation [Yague 1988]
Purification in Evernia prunastri: to homogeneity, 2step chromatography [Yague 1988]

Protein in Aspergillus wentii: studied in [Srivastava 1984, Wiseman 1982]
Natural substrates and products in Aspergillus wentii: 4-O-beta-D-glucopyranosyl-D-glucose + H2O -> beta-D-glucose + D-glucose (cellobiose) [Srivastava 1984, Wiseman 1982]; 4-O-beta-D-glucopyranosyl-D-glucose + H2O -> beta-D-glucose + D-glucose (synergistic action of Trichoderma reesei and Aspergillus wentii cellulases for cellulose hydrolysis) [Srivastava 1984]
Substrates and products in Aspergillus wentii: 4-nitrophenyl beta-D-glucopyranoside + H2O -> 4-nitrophenol + D-glucopyranose [Srivastava 1984, Wiseman 1982]; cellobiose + H2O -> 2 beta-D-glucose [Srivastava 1984]
Inhibitors (-) in Aspergillus wentii: beta-D-glucose (competitive inhibition, Ki: 14 mM) [Srivastava 1984]; beta-D-glucose [Wiseman 1982]; conduritol-B-epoxide [Wiseman 1982]
KM in Aspergillus wentii: 1.6 mM for 4-nitrophenyl-beta-D-glucopyranoside [Srivastava 1984]; 8 mM for cellobiose [Srivastava 1984]
Localisation in Aspergillus wentii: extracellular [Wiseman 1982]
Source tissue in Aspergillus wentii: cell culture [Srivastava 1984, Wiseman 1982]
pH optimum in Aspergillus wentii: 3.5-5 (hydrolysis of 2-nitrophenyl-beta-D-glucopyranoside) [Srivastava 1984]; 4.5-5.5 (hydrolysis of cellobiose) [Srivastava 1984]
Temperature optimum in Aspergillus wentii: 60 °C (hydrolysis of 4-nitrophenyl-beta-D-glucopyranoside) [Srivastava 1984]; 65 °C (hydrolysis of cellobiose) [Srivastava 1984]; 65 °C [Wiseman 1982]
Thermal stability in Aspergillus wentii: 60 °C (half-life: 38 h) [Srivastava 1984]; 65 °C (half-life: 6.3 h) [Srivastava 1984]; 60 °C [Wiseman 1982]

Protein in Apis mellifera: studied in [Pontoh 2002]
Substrates and products in Apis mellifera: p-nitrophenyl-beta-D-glucopyranoside + H2O -> p-nitrophenol + beta-D-glucose [Pontoh 2002]
KM in Apis mellifera: 11.3 mM for p-nitrophenyl-beta-D-glucopyranoside (35°C, pH 5.0, beta-glucosidase purified from honey sac) [Pontoh 2002]; 12 mM for p-nitrophenyl-beta-D-glucopyranoside (35°C, pH 5.0, beta-glucosidase purified from ventriculus) [Pontoh 2002]
Specific activity in Apis mellifera: 3.49 µmol/min/mg (beta-glucosidase purified from honey sac) [Pontoh 2002]; 5.66 µmol/min/mg (beta-glucosidase purified from ventriculus) [Pontoh 2002]
Source tissue in Apis mellifera: honey sac [Pontoh 2002]; ventriculus [Pontoh 2002]
Post-translational modification in Apis mellifera: glycoprotein [Pontoh 2002]
Subunits in Apis mellifera: x * 72000, SDS-PAGE [Pontoh 2002]
Molecular weight in Apis mellifera: 72000 Da (x * 72000, SDS-PAGE) [Pontoh 2002]
pH optimum in Apis mellifera: 5 [Pontoh 2002]
pH range in Apis mellifera: 3-6 (increase in activity until pH 5.5, sharp drop in activity above pH 6.0) [Pontoh 2002]
Temperature range in Apis mellifera: 20-60 °C (activity slowly increases as a function of temperature) [Pontoh 2002]
pI in Apis mellifera: 4.5 (isoelectric focusing, different isoenzymes probably due to different degrees of glycosylation) [Pontoh 2002]
pH stability in Apis mellifera: 3.5-9.5 (no loss of activity after 20 min at 25°C) [Pontoh 2002]
Thermal stability in Apis mellifera: 20-50 °C (no loss of activity after 20 min) [Pontoh 2002]; 55 °C (approx. 80% loss of activity after 20 min) [Pontoh 2002]; 60 °C (complete loss of activity after 20 min) [Pontoh 2002]
Purification in Apis mellifera: DEAE-Sepharose, Superose, CM-sepharose, Mono S, hydroxyapatite, Superose 12 [Pontoh 2002]

Protein in Penicillium sp. 'occitanis': isolation of isoforms beta-glu 1 and beta-glu 2 from hypercellulolytic Pol6 mutant [Bhiri 2008]
Substrates and products in Penicillium sp. 'occitanis': 4-nitrophenyl beta-D-glucopyranoside + H2O -> 4-nitrophenol + beta-D-glucose [Bhiri 2008]; cellobiose + H2O -> 2 beta-D-glucose [Bhiri 2008]; in presence of high concentrations of glucose, both isoforms show trans-glycosidase activity [Bhiri 2008]
Inhibitors (-) in Penicillium sp. 'occitanis': Cu2+ (2 mM, significant inhibition, both isoforms beta-glu 2 and beta-glu 1) [Bhiri 2008]; D-glucose (competitive, both isoforms beta-glu 2 and beta-glu 1) [Bhiri 2008]; delta-gluconolactone (competitive, both isoforms beta-glu 2 and beta-glu 1) [Bhiri 2008]; Hg2+ (2 mM, significant inhibition, both isoforms beta-glu 2 and beta-glu 1) [Bhiri 2008]
KM in Penicillium sp. 'occitanis': 0.37 mM for cellobiose (both isoforms beta-glu 2 and beta-glu 1) [Bhiri 2008]; 1.43 mM for 4-nitrophenyl beta-D-glucopyranoside (both isoforms beta-glu 2 and beta-glu 1) [Bhiri 2008]
Specific activity in Penicillium sp. 'occitanis': 103 µmol/min/mg (substrate 4-nitrophenyl beta-D-glucopyranoside, pH 4.8, 60°C, isoform beta-glu 2) [Bhiri 2008]; 173 µmol/min/mg (substrate 4-nitrophenyl beta-D-glucopyranoside, pH 4.8, 60°C, isoform beta-glu 2) [Bhiri 2008]
Source tissue in Penicillium sp. 'occitanis': culture fluid [Bhiri 2008]
Post-translational modification in Penicillium sp. 'occitanis': glycoprotein (8% carbohydrate content, both isoforms beta-glu 1 and beta-glu 2 from hypercellulolytic Pol6 mutant) [Bhiri 2008]
Variants in Penicillium sp. 'occitanis': isolation of isoforms beta-glu 1 and beta-glu 2 from hypercellulolytic Pol6 mutant [Bhiri 2008]
Subunits in Penicillium sp. 'occitanis': x * 98000, SDS-PAGE, both isoforms beta-glu 1 and beta-glu 2 from hypercellulolytic Pol6 mutant [Bhiri 2008]
Molecular weight in Penicillium sp. 'occitanis': 98000 Da (x * 98000, SDS-PAGE, both isoforms beta-glu 1 and beta-glu 2 from hypercellulolytic Pol6 mutant) [Bhiri 2008]
pI in Penicillium sp. 'occitanis': 5.3 (isoelectric focusing, isoform beta-glu 2) [Bhiri 2008]; 5.5 (isoelectric focusing, isoform beta-glu 1) [Bhiri 2008]
Purification in Penicillium sp. 'occitanis': isolation of isoforms beta-glu 1 and beta-glu 2 from hypercellulolytic Pol6 mutant [Bhiri 2008]

Protein in Piromyces sp.: Q875K3 [Steenbakkers 2003]
Natural substrates and products in Piromyces sp.: beta-D-glucosyl-cellulose + H2O -> cellulose + beta-D-glucose [Steenbakkers 2003]
Substrates and products in Piromyces sp.: cellobiose + H2O -> 2 beta-D-glucose [Steenbakkers 2003]; p-nitrophenyl-beta-D-cellobiose + H2O -> p-nitrophenyl-beta-D-glucopyranoside + beta-D-glucose [Steenbakkers 2003]; p-nitrophenyl-beta-D-glucopyranoside + H2O -> p-nitrophenol + beta-D-glucose [Steenbakkers 2003]; p-nitrophenyl-beta-D-xylopyranoside + H2O -> p-nitrophenol + beta-D-xylose (1% of activity with p-nitrophenyl-beta-D-glucopyranoside) [Steenbakkers 2003]
Inhibitors (-) in Piromyces sp.: beta-D-glucose (30 mM, 50% inhibition) [Steenbakkers 2003]; D-glucono-1,5-lactone (0.1 mM, 50% inhibition) [Steenbakkers 2003]
KM in Piromyces sp.: 0.6 mM for p-nitrophenyl-beta-D-glucopyranoside (40°C, pH 6.0) [Steenbakkers 2003]; 1.8 mM for cellobiose (40°C, pH 6.0) [Steenbakkers 2003]
Localisation in Piromyces sp.: cellulosome [Steenbakkers 2003]
Subunits in Piromyces sp.: x * 91457, deduced from nucleotide sequence [Steenbakkers 2003]
Molecular weight in Piromyces sp.: 91457 Da (x * 91457, deduced from nucleotide sequence) [Steenbakkers 2003]
pH optimum in Piromyces sp.: 6 [Steenbakkers 2003]
Temperature optimum in Piromyces sp.: 40 °C [Steenbakkers 2003]
pI in Piromyces sp.: 4.9 (deduced from nucleotide sequence) [Steenbakkers 2003]
Cloning in Piromyces sp.: expression in Escherichia coli [Steenbakkers 2003]
Purification in Piromyces sp.: recombinant Cel3A [Steenbakkers 2003]
Names used in Piromyces sp.: Cel3A [Steenbakkers 2003]

Protein in Cellulomonas flavigena: wild-type strain CDBB531 and mutant strain PN-120 [Barrera-Islas 2007]
Natural substrates and products in Cellulomonas flavigena: cellobiose + H2O -> 2 beta-D-glucose [Barrera-Islas 2007]
Substrates and products in Cellulomonas flavigena: 4-methylumbelliferyl-beta-D-glucopyranoside + H2O -> 4-methylumbelliferol + beta-D-glucose [Barrera-Islas 2007]; 4-nitrophenyl beta-D-glucopyranoside + H2O -> 4-nitrophenol + beta-D-glucose [Barrera-Islas 2007]
KM in Cellulomonas flavigena: 5.25 mM for 4-nitrophenyl-beta-D-glucopyranoside (pH 6.2, 40°C, mutant enzyme) [Barrera-Islas 2007]; 7.1 mM for 4-nitrophenyl-beta-D-glucopyranoside (pH 6.2, 40°C, wild-type enzyme) [Barrera-Islas 2007]; 37 mM for cellobiose (pH 6.2, 40°C, mutant enzyme) [Barrera-Islas 2007]; 114 mM for cellobiose (pH 6.2, 40°C, wild-type enzyme) [Barrera-Islas 2007]
Specific activity in Cellulomonas flavigena: 2.27 µmol/min/mg (partially purified wild-type enzyme, substrate 4-nitrophenyl-beta-D-glucopyranoside) [Barrera-Islas 2007]; 14.1 µmol/min/mg (partially purified mutant enzyme, substrate 4-nitrophenyl-beta-D-glucopyranoside) [Barrera-Islas 2007]
Source tissue in Cellulomonas flavigena: mutant strain PN-120 produces a beta-glucosidase that is 16fold more active than the corresponding enzyme isolated from the parental strain [Barrera-Islas 2007]
Variants in Cellulomonas flavigena: mutant strain PN-120 produces a beta-glucosidase that is 10fold more active with a 3fold higher affinity for cellobiose than the corresponding enzyme isolated from the parental strain, the mutation of strain PN-120 affects the catalytic site [Barrera-Islas 2007]
Subunits in Cellulomonas flavigena: oligomer (three protein bands in SDS-PAGE) [Barrera-Islas 2007]
Molecular weight in Cellulomonas flavigena: 210000 Da (gel filtration) [Barrera-Islas 2007]
pH optimum in Cellulomonas flavigena: 6 (wild-type and mutant enzymes) [Barrera-Islas 2007]
pH range in Cellulomonas flavigena: 5-8 [Barrera-Islas 2007]
Temperature optimum in Cellulomonas flavigena: 37-40 °C (wild-type and mutant enzymes) [Barrera-Islas 2007]
Temperature range in Cellulomonas flavigena: 20-70 °C [Barrera-Islas 2007]
Purification in Cellulomonas flavigena: native wild-type and mutant enzymes partially by anion exchange chromatography and gel filtration 29fold and 16fold, respectively [Barrera-Islas 2007]

Protein in Secale cereale: Q9FYS3 (isozyme TaGlu1a) [Sue 2006]
Substrates and products in Secale cereale: 2-O-beta-D-glucopyranosyl-4-hydroxy-7-demethoxy-1,4-benzoxazin-3-one + H2O -> 2,4-dihydroxy-7-demethoxy-1,4-benzoxazin-3-one + beta-D-glucose [Sue 2006]; 2-O-beta-D-glucopyranosyl-4-hydroxy-7-methoxy-1,4-benzoxazin-3-one + H2O -> 2,4-dihydroxy-7-methoxy-1,4-benzoxazin-3-one + beta-D-glucose [Sue 2006]; 4-nitrophenyl beta-D-glucopyranoside + H2O -> 4-nitrophenol + beta-D-glucose [Sue 2006]
Variants in Secale cereale: E191A (site-directed mutagenesis, inactive mutant) [Sue 2006]; E407A (site-directed mutagenesis, inactive mutant) [Sue 2006]; F198A (site-directed mutagenesis, the mutant shows reduced activity and altered kinetics compared to the wild-type enzyme) [Sue 2006]; F198A (site-directed mutagenesis, the mutant shows 24-28fold reduced activity with substrates 2-O-beta-D-glucopyranosyl-4-hydroxy-7-methoxy-1,4-benzoxazin-3-one and 2-O-beta-D-glucopyranosyl-4-hydroxy-7-demethoxy-1,4-benzoxazin-3-one, respectively) [Sue 2006]; F471Y (site-directed mutagenesis, the mutant shows reduced activity and altered kinetics compared to the wild-type enzyme) [Sue 2006]; G464F (site-directed mutagenesis, the mutant shows reduced activity and altered kinetics compared to the wild-type enzyme) [Sue 2006]; G464S (site-directed mutagenesis, the mutant shows reduced activity and altered kinetics compared to the wild-type enzyme) [Sue 2006]; G464S/S465L (site-directed mutagenesis, the mutant shows reduced activity and altered kinetics compared to the wild-type enzyme) [Sue 2006]; S465L (site-directed mutagenesis, the mutant shows reduced activity and altered kinetics compared to the wild-type enzyme) [Sue 2006]; Y378A (site-directed mutagenesis, the mutant shows 300-380% increased catalytic eficiency with substrates 2-O-beta-D-glucopyranosyl-4-hydroxy-7-methoxy-1,4-benzoxazin-3-one and 2-O-beta-D-glucopyranosyl-4-hydroxy-7-demethoxy-1,4-benzoxazin-3-one, respectively) [Sue 2006]; Y378F (site-directed mutagenesis, the mutant shows reduced activity and altered kinetics compared to the wild-type enzyme) [Sue 2006]
Subunits in Secale cereale: three-dimensional structure modeling [Sue 2006]
Cloning in Secale cereale: expression of His-tagged wild-type and mutant enzymes in Escherichia coli [Sue 2006]
Purification in Secale cereale: recombinant wild-type and mutant enzymes from Escherichia coli by metal affinity chromatography and gel filtration to homogeneity [Sue 2006]
Names used in Secale cereale: beta-D-glucosidase [Sue 2006]

References:
[Yague 1988] Yague, E.; Estevez, M.P. Purification and characterization of a beta-glucosidase from Evernia prunastri (1988), Eur. J. Biochem., 175, 627-632.
[Srivastava 1984] Srivastava, S.K.; Gopalkrishnan, K.S.; Ramachandran, K.B. Kinetic characterization of a crude beta-D-glucosidase from Aspergillus wentii Pt 2804 (1984), Enzyme Microb. Technol., 6, 508-512.
[Workman 1982] Workman, W.E.; Day, D.F. Purification and properties of beta-glucosidase from Aspergillus terreus (1982), Appl. Environ. Microbiol., 44, 1289-1295.
[Wiseman 1982] Wiseman, A. Fungal and other beta-D-glucosidases - their properties and applications (1982), Enzyme Microb. Technol., 4, 73-78.
[Steenbakkers 2003] Steenbakkers, P.J.M.; Harhangi, H.R.; Bosscher, M.W.; van der Hooft, M.M.C.; Keltjens, J.T.; van der Drift, C.; Vogels, G.D.; Op den Camp, H.J.M. beta-Glucosidase in cellulosome of the anaerobic fungus Piromyces sp. strain E2 is a family 3 glycoside hydrolase (2003), Biochem. J., 370, 963-970.
[Pontoh 2002] Pontoh, J.; Low, N.H. Purification and characterization of beta-glucosidase from honey bees (Apis mellifera) (2002), Insect Biochem. Mol. Biol., 32, 679-690.
[Brunner 2002] Brunner, F.; Wirtz, W.; Rose, J.K.C.; Darvill, A.G.; Govers, F.; Scheel, D.; Nurnberger, T. A beta-glucosidase/xylosidase from the phytopathogenic oomycete, Phytophthora infestans (2002), Phytochemistry, 59, 689-696.
[Barrera-Islas 2007] Barrera-Islas, G.A.; Ramos-Valdivia, A.C.; Salgado, L.M.; Ponce-Noyola, T. Characterization of a beta-glucosidase produced by a high-specific growth-rate mutant of Cellulomonas flavigena (2007), Curr. Microbiol., 54, 266-270.
[Magalhaes 2006] Magalhaes, P.O.; Ferraz, A.; Milagres, A.F. Enzymatic properties of two beta-glucosidases from Ceriporiopsis subvermispora produced in biopulping conditions (2006), J. Appl. Microbiol., 101, 480-486.
[Sue 2006] Sue, M.; Yamazaki, K.; Yajima, S.; Nomura, T.; Matsukawa, T.; Iwamura, H.; Miyamoto, T. Molecular and structural characterization of hexameric beta-D-glucosidases in wheat and rye (2006), Plant Physiol., 141, 1237-1247.
[Toonkool 2006] Toonkool, P.; Metheenukul, P.; Sujiwattanarat, P.; Paiboon, P.; Tongtubtim, N.; Ketudat-Cairns, M.; Ketudat-Cairns, J.; Svasti, J. Expression and purification of dalcochinase, a beta-glucosidase from Dalbergia cochinchinensis Pierre, in yeast and bacterial hosts (2006), Protein Expr. Purif., 48, 195-204.
[Bhiri 2008] Bhiri, F.; Chaabouni, S.E.; Limam, F.; Ghrir, R.; Marzouki, N. Purification and biochemical characterization of extracellular beta-glucosidases from the hypercellulolytic Pol6 mutant of Penicillium occitanis (2008), Appl. Biochem. Biotechnol., 149, 169-182.
[Zhou 2012] Zhou, J.; Bao, L.; Chang, L.; Liu, Z.; You, C.; Lu, H. beta-Xylosidase activity of a GH3 glucosidase/xylosidase from yak rumen metagenome promotes the enzymatic degradation of hemicellulosic xylans (2012), Lett. Appl. Microbiol., 54, 79-87.
[Sorensen 2013] Sorensen, A.; Luebeck, M.; Luebeck, P.S.; Ahring, B.K. Fungal beta-glucosidases: a bottleneck in industrial use of lignocellulosic materials (2013), Biomolecules, 3, 612-631.
[Borgi 2016] Borgi, I.; Gargouri, A. A novel high molecular weight thermo-acidoactive beta-glucosidase from Beauveria bassiana (2016), Appl. Biochem. Microbiol., 52, 602-607 .
[Xu 2016] Xu, Z.; Zhang, L.; Yu, P. Optimization of a heat-tolerant beta-glucosidase production by Bacillus sp. ZJ1308 and its purification and characterization (2016), Biotechnol. Appl. Biochem., 63, 553-563 .